Caption: Schematic depiction of the role of Gli2 in cisplatin (DDP) resistance in ovarian cancer. Under normal circumstances, the Hh signaling pathway is inhibited and therefore, Gli2 cannot bind to the downstream target genes. This maintains DDP sensitivity in ovarian cancer cells and cell proliferation is inhibited. When the Hh signaling pathway is abnormally activated, Gli2 is overexpressed, enters the nucleus in the activated form of Gli2A and directly binds to the downstream target gene MDR1. This promotes DDP resistance in ovarian cancer cells, thereby significantly enhancing cell proliferation.
Paper: Hedgehog−Gli2 Signaling Promotes Chemoresistance in Ovarian Cancer Cells by Regulating MDR1. Qian Wang, et al. Front Oncol. 2021;11:794959. PMC8763667, F7
Pathway figure: Hedgehog−Gli2 Signaling Promotes Chemoresistance in Ovarian Cancer Cells by Regulating MDR1
